MNXR97753: Dopaquinone isomerase 1

Reaction: leucodopachrome (MNXM2390) = L-dopaquinone (MNXM729106)
Mass and charge balanced.
Compounds:
- leucodopachrome (MNXM2390; chebi:231766), C9H9NO4, charge 0, SMILES O=C([O-])[C@@H]1CC2=C(C=C(O)C(O)=C2)[NH2+]1
- L-dopaquinone (MNXM729106; chebi:57924), C9H9NO4, charge 0, SMILES [NH3+][C@@H](CC1=CC(=O)C(=O)C=C1)C(=O)[O-]

The same reaction in each source database:
- BiGG DOPAQNISO1 (Dopaquinone isomerase 1): H+ + 2-Carboxy-2,3-dihydro-5,6-dihydroxyindole = L-dopaquinone
- KEGG R02962: Dopaquinone <=> 2-Carboxy-2,3-dihydro-5,6-dihydroxyindole
- MetaCyc RXN-8483: dopaquinone => H+ + leucodopachrome
- ModelSEED rxn11972 (R02962): Dopaquinone = H+ + Leucodopachrome
- VMH DOPAQNISO1: L-dopaquinone => h + 2-Carboxy-2,3-dihydro-5,6-dihydroxyindole
